SBML model, repository matthiaskoenig/sbmlutils: CA3_cell_fastslow_q .ode

XPP model
This model was converted from XPP ode format to SBML using sbmlutils-0.1.5a6.
#CA3_cell_fastslow_q.ode #Atherton et al., 2016
# # #Declare parameters param q=0.0001 param Is=0.3, Id=0.0, gCa_h=10.0, gKCa_h=15 param p=0.5, C_h=3, gL=0.1 param VL=-60, gNa_h=30, VNa_h=60 param gK_h=15, VK_h=-75 param VCa_h=80, gKAHP_h=0.8, gsd=2.1 param tau_AMPA=2 param gAMPA_PP_h=1e-0.6, VAMPA=0, tau_GABA_IP=7 param gGABA_IP_h=1e-06, VGABA=-75
# # Define some functions alpham=0.32*(-46.9-Vs)/(exp((-46.9-Vs)/4)-1) betam=0.28*(Vs+19.9)/(exp((Vs+19.9)/5)-1) m_inf=alpham/(alpham + betam) alphah=0.128*exp((-43-Vs)/18) betah=4./(1+exp((-20-Vs)/5)) alphan=0.016*(-24.9-Vs)/(exp((-24.9-Vs)/5)-1) betan=0.25*exp(-1-0.025*Vs) alphas=1.6 / (exp(-0.072*(Vd-5))+1) betas=0.02*(Vd+8.9)/(exp((Vd+8.9)/5)-1) qinf=(0.7894*exp(0.0002726*Ca))-(0.7292*exp(-0.01672*Ca)) tauq=(657.9*exp(-0.02023*Ca))+(301.8*exp(-0.002381*Ca)) cinf=(1.0/(1.0+exp((-10.1-Vd)/0.1016)))^0.00925 tauc=3.627*exp(0.03704*Vd)
# # Define the fixed variables I_Ls=gL*(Vs-VL) I_Na=gNa_h*(m_inf^2)*h*(Vs-VNa_h) I_K=gK_h*n*(Vs-VK_h) I_sd=gsd*(Vs-Vd) I_Ld=gL*(Vd-VL) I_Ca=gCa_h*(s^2)*(Vd-VCa_h) I_KAHP=gKAHP_h*q*(Vd-VK_h) I_KCa=gKCa_h*c*(1.073*sin(0.003453*Ca+0.08095) + 0.08408*sin(0.01634*Ca-2.34) + 0.01811*sin(0.0348*Ca-0.9918))*(Vd-VK_h)
# Define the right-hand sides Vs'=(-(I_Ls + I_Na + I_K) - I_sd/p + Is/p)/C_h Vd'=(-( I_Ld + I_Ca + I_KAHP + I_KCa ) + I_sd/(1-p) + Id/(1-p))/C_h Ca'=(-0.13*I_Ca - 0.075*Ca) h'=(alphah - h*(alphah + betah)) n'=(alphan - n*(alphan + betan)) s'=(alphas - s*(alphas + betas)) #q'=(qinf-q)/tauq c'=(cinf-c)/tauc
# Initial conditions init Vs= -62.89223689 init Vd= -62.98248752 init Ca=0.21664282 init h=0.99806345 init n=0.00068604 init s=0.01086703 #init q=0.0811213 init c=0.00809387
#init sAMPA_PP=0 #init sGABA_IP=0
# @ meth=cvode, toler=1.0e-10, atoler=1.0e-10, dt=0.05, total=10000 @ maxstore=10000000, bounds=10000000, noutput=10 @ xp=t, yp=vs, xlo=0, xhi=10000, ylo=-120, yhi=40
@ ntst=100.,nmax=2000000.,npr=2000000.,dsmin=0.00001,dsmax=0.5,ds=0.1,parmin=-500,parmax=500. @ epsl=1e-08, epsu=1e-08, epss=1e-06, normmax=1000000 @ autoxmin=-100.,autoxmax=100,autoymin=-120.,autoymax=40.
done
This file has been produced by sbmlutils.
Copyright © 2017 Matthias Koenig
Redistribution and use of any part of this model, with or without modification, are permitted provided that the following conditions are met:
Redistributions of this SBML file must retain the above copyright notice, this list of conditions and the following disclaimer.
Redistributions in a different form must reproduce the above copyright notice, this list of conditions and the following disclaimer in the documentation and/or other materials provided with the distribution.


Rules and equations
- d(Vs)/dt = (-(I_Ls + I_Na + I_K) - I_sd / p + Is / p) / C_h
- d(Vd)/dt = (-(I_Ld + I_Ca + I_KAHP + I_KCa) + I_sd / (1 - p) + Id / (1 - p)) / C_h
- d(Ca)/dt = (-0.13) * I_Ca - 0.075 * Ca
- d(h)/dt = alphah - h * (alphah + betah)
- d(n)/dt = alphan - n * (alphan + betan)
- d(s)/dt = alphas - s * (alphas + betas)
- d(c)/dt = (cinf - c) / tauc
- alpham = 0.32 * (-46.9 - Vs) / (exp((-46.9 - Vs) / 4) - 1)
- betam = 0.28 * (Vs + 19.9) / (exp((Vs + 19.9) / 5) - 1)
- m_inf = alpham / (alpham + betam)
- alphah = 0.128 * exp((-43 - Vs) / 18)
- betah = 4 / (1 + exp((-20 - Vs) / 5))
- alphan = 0.016 * (-24.9 - Vs) / (exp((-24.9 - Vs) / 5) - 1)
- betan = 0.25 * exp(-1 - 0.025 * Vs)
- alphas = 1.6 / (exp((-0.072) * (Vd - 5)) + 1)
- betas = 0.02 * (Vd + 8.9) / (exp((Vd + 8.9) / 5) - 1)
- qinf = 0.7894 * exp(0.0002726 * Ca) - 0.7292 * exp((-0.01672) * Ca)
- tauq = 657.9 * exp((-0.02023) * Ca) + 301.8 * exp((-0.002381) * Ca)
- cinf = (1 / (1 + exp((-10.1 - Vd) / 0.1016)))^0.00925
- tauc = 3.627 * exp(0.03704 * Vd)
- I_Ls = gL * (Vs - VL)
- I_Na = gNa_h * m_inf^2 * h * (Vs - VNa_h)
- I_K = gK_h * n * (Vs - VK_h)
- I_sd = gsd * (Vs - Vd)
- I_Ld = gL * (Vd - VL)
- I_Ca = gCa_h * s^2 * (Vd - VCa_h)
- I_KAHP = gKAHP_h * q * (Vd - VK_h)
- I_KCa = gKCa_h * c * (1.073 * sin(0.003453 * Ca + 0.08095) + 0.08408 * sin(0.01634 * Ca - 2.34) + 0.01811 * sin(0.0348 * Ca - 0.9918)) * (Vd - VK_h)

Functions
- max(x, y) = {x if x > y; otherwise y}
- min(x, y) = {x if x < y; otherwise y}
- heav(x) = {0 if x < 0; 1 if x > 0}

Parameters
q = 0.0001; Is = 0.3; Id = 0; gCa_h = 10; gKCa_h = 15; p = 0.5; C_h = 3; gL = 0.1; VL = -60; gNa_h = 30; VNa_h = 60; gK_h = 15
VK_h = -75; VCa_h = 80; gKAHP_h = 0.8; gsd = 2.1; tau_AMPA = 2; gAMPA_PP_h; VAMPA = 0; tau_GABA_IP = 7; gGABA_IP_h = 1e-06; VGABA = -75; Vs = -62.8922; Vd = -62.9825
Ca = 0.216643; h = 0.998063; n = 0.00068604; s = 0.010867; c = 0.00809387

Initial assignments
- gAMPA_PP_h = 